Complex: ASXL2-PPARA complex
Species: Homo sapiens
Database: CORUM
Description: Formation of the ASXL2-PPARA complex is enhanced by ligand (WY14643).
Functions: nucleus
Cell line: in vitro
Purification: gst pull down
Reference: PMID 21047783

Subunits (2):
- ASXL2 (ASXL transcriptional regulator 2): Putative Polycomb group protein ASXL2
- PPARA (peroxisome proliferator activated receptor alpha): Peroxisome proliferator-activated receptor alpha
